Curated chemical-gene interactions, Comparative Toxicogenomics Database (part 13 of 20)
Organism: Homo sapiens

- the compound promotes the reaction [RORA protein binds to OSGIN1 gene] (PMID 28238834)
- the compound promotes the reaction [RORA protein binds to OSR1 gene] (PMID 28238834)
- the compound promotes the reaction [RORA protein binds to OSTC gene] (PMID 28238834)
- the compound promotes the reaction [RORA protein binds to OTOA gene] (PMID 28238834)
- the compound promotes the reaction [RORA protein binds to OTOG gene] (PMID 28238834)
- the compound promotes the reaction [RORA protein binds to OTP gene] (PMID 28238834)
- the compound promotes the reaction [RORA protein binds to OTUB2 gene] (PMID 28238834)
- the compound promotes the reaction [RORA protein binds to OTUD4 gene] (PMID 28238834)
- the compound promotes the reaction [RORA protein binds to OTUD5 gene] (PMID 28238834)
- the compound promotes the reaction [RORA protein binds to OTUD7A gene] (PMID 28238834)
- the compound promotes the reaction [RORA protein binds to OVCA2 gene] (PMID 28238834)
- the compound promotes the reaction [RORA protein binds to OVGP1 gene] (PMID 28238834)
- the compound promotes the reaction [RORA protein binds to OVOL2 gene] (PMID 28238834)
- the compound promotes the reaction [RORA protein binds to OXCT1 gene] (PMID 28238834)
- the compound promotes the reaction [RORA protein binds to OXCT2 gene] (PMID 28238834)
- the compound promotes the reaction [RORA protein binds to OXCT2P1 gene] (PMID 28238834)
- the compound promotes the reaction [RORA protein binds to OXGR1 gene] (PMID 28238834)
- the compound promotes the reaction [RORA protein binds to OXNAD1 gene] (PMID 28238834)
- the compound promotes the reaction [RORA protein binds to OXR1 gene] (PMID 28238834)
- the compound promotes the reaction [RORA protein binds to OXSM gene] (PMID 28238834)
- the compound promotes the reaction [RORA protein binds to OXTR gene] (PMID 28238834)
- the compound promotes the reaction [RORA protein binds to P2RX1 gene] (PMID 28238834)
- the compound promotes the reaction [RORA protein binds to P2RY10 gene] (PMID 28238834)
- the compound promotes the reaction [RORA protein binds to P2RY12 gene] (PMID 28238834)
- the compound promotes the reaction [RORA protein binds to P2RY4 gene] (PMID 28238834)
- the compound promotes the reaction [RORA protein binds to P2RY6 gene] (PMID 28238834)
- the compound promotes the reaction [RORA protein binds to P4HA2 gene] (PMID 28238834)
- the compound promotes the reaction [RORA protein binds to PA2G4 gene] (PMID 28238834)
- the compound promotes the reaction [RORA protein binds to PABPC1 gene] (PMID 28238834)
- the compound promotes the reaction [RORA protein binds to PABPC1P2 gene] (PMID 28238834)
- the compound promotes the reaction [RORA protein binds to PABPC3 gene] (PMID 28238834)
- the compound promotes the reaction [RORA protein binds to PABPC5 gene] (PMID 28238834)
- the compound promotes the reaction [RORA protein binds to PABPN1 gene] (PMID 28238834)
- the compound promotes the reaction [RORA protein binds to PACSIN3 gene] (PMID 28238834)
- the compound promotes the reaction [RORA protein binds to PADI6 gene] (PMID 28238834)
- the compound promotes the reaction [RORA protein binds to PAF1 gene] (PMID 28238834)
- the compound promotes the reaction [RORA protein binds to PAG1 gene] (PMID 28238834)
- the compound promotes the reaction [RORA protein binds to PAGE3 gene] (PMID 28238834)
- the compound promotes the reaction [RORA protein binds to PAGE5 gene] (PMID 28238834)
- the compound promotes the reaction [RORA protein binds to PAK1IP1 gene] (PMID 28238834)
- the compound promotes the reaction [RORA protein binds to PAK2 gene] (PMID 28238834)
- the compound promotes the reaction [RORA protein binds to PAK3 gene] (PMID 28238834)
- the compound promotes the reaction [RORA protein binds to PALLD gene] (PMID 28238834)
- the compound promotes the reaction [RORA protein binds to PALM2AKAP2] (PMID 28238834)
- the compound promotes the reaction [RORA protein binds to PALM2AKAP2 gene] (PMID 28238834)
- the compound promotes the reaction [RORA protein binds to PALMD gene] (PMID 28238834)
- the compound promotes the reaction [RORA protein binds to PALS2 gene] (PMID 28238834)
- the compound promotes the reaction [RORA protein binds to PAN2 gene] (PMID 28238834)
- the compound promotes the reaction [RORA protein binds to PANX1 gene] (PMID 28238834)
- the compound promotes the reaction [RORA protein binds to PAPD5 gene] (PMID 28238834)
- the compound promotes the reaction [RORA protein binds to PAPLN gene] (PMID 28238834)
- the compound promotes the reaction [RORA protein binds to PAPOLB gene] (PMID 28238834)
- the compound promotes the reaction [RORA protein binds to PAPPA gene] (PMID 28238834)
- the compound promotes the reaction [RORA protein binds to PAPPA2 gene] (PMID 28238834)
- the compound promotes the reaction [RORA protein binds to PAQR6 gene] (PMID 28238834)
- the compound promotes the reaction [RORA protein binds to PARD6B gene] (PMID 28238834)
- the compound promotes the reaction [RORA protein binds to PARD6G gene] (PMID 28238834)
- the compound promotes the reaction [RORA protein binds to PARG gene] (PMID 28238834)
- the compound promotes the reaction [RORA protein binds to PARK2 gene] (PMID 28238834)
- the compound promotes the reaction [RORA protein binds to PARK7 gene] (PMID 28238834)
- the compound promotes the reaction [RORA protein binds to PARL gene] (PMID 28238834)
- the compound promotes the reaction [RORA protein binds to PARP15 gene] (PMID 28238834)
- the compound promotes the reaction [RORA protein binds to PARP3 gene] (PMID 28238834)
- the compound promotes the reaction [RORA protein binds to PARP4 gene] (PMID 28238834)
- the compound promotes the reaction [RORA protein binds to PARP6 gene] (PMID 28238834)
- the compound promotes the reaction [RORA protein binds to PARP9 gene] (PMID 28238834)
- the compound promotes the reaction [RORA protein binds to PARS2 gene] (PMID 28238834)
- the compound promotes the reaction [RORA protein binds to PARVA gene] (PMID 28238834)
- the compound promotes the reaction [RORA protein binds to PARVB gene] (PMID 28238834)
- the compound promotes the reaction [RORA protein binds to PATE1 gene] (PMID 28238834)
- the compound promotes the reaction [RORA protein binds to PATZ1 gene] (PMID 28238834)
- the compound promotes the reaction [RORA protein binds to PAX1 gene] (PMID 28238834)
- the compound promotes the reaction [RORA protein binds to PAX3 gene] (PMID 28238834)
- the compound promotes the reaction [RORA protein binds to PAX4 gene] (PMID 28238834)
- the compound promotes the reaction [RORA protein binds to PAX8 gene] (PMID 28238834)
- the compound promotes the reaction [RORA protein binds to PAX9 gene] (PMID 28238834)
- the compound promotes the reaction [RORA protein binds to PAXIP1 gene] (PMID 28238834)
- the compound promotes the reaction [RORA protein binds to PB1 gene] (PMID 28238834)
- the compound promotes the reaction [RORA protein binds to PBOV1 gene] (PMID 28238834)
- the compound promotes the reaction [RORA protein binds to PBX3 gene] (PMID 28238834)
- the compound promotes the reaction [RORA protein binds to PC gene] (PMID 28238834)
- the compound promotes the reaction [RORA protein binds to PCBP1 gene] (PMID 28238834)
- the compound promotes the reaction [RORA protein binds to PCBP3 gene] (PMID 28238834)
- the compound promotes the reaction [RORA protein binds to PCCB gene] (PMID 28238834)
- the compound promotes the reaction [RORA protein binds to PCDH11Y gene] (PMID 28238834)
- the compound promotes the reaction [RORA protein binds to PCDH12 gene] (PMID 28238834)
- the compound promotes the reaction [RORA protein binds to PCDH18 gene] (PMID 28238834)
- the compound promotes the reaction [RORA protein binds to PCDH19 gene] (PMID 28238834)
- the compound promotes the reaction [RORA protein binds to PCDH20 gene] (PMID 28238834)
- the compound promotes the reaction [RORA protein binds to PCDH7 gene] (PMID 28238834)
- the compound promotes the reaction [RORA protein binds to PCDH9 gene] (PMID 28238834)
- the compound promotes the reaction [RORA protein binds to PCDHA11 gene] (PMID 28238834)
- the compound promotes the reaction [RORA protein binds to PCDHA8 gene] (PMID 28238834)
- the compound promotes the reaction [RORA protein binds to PCDHA9 gene] (PMID 28238834)
- the compound promotes the reaction [RORA protein binds to PCDHAC1 gene] (PMID 28238834)
- the compound promotes the reaction [RORA protein binds to PCDHAC2 gene] (PMID 28238834)
- the compound promotes the reaction [RORA protein binds to PCDHB1 gene] (PMID 28238834)
- the compound promotes the reaction [RORA protein binds to PCDHB13 gene] (PMID 28238834)
- the compound promotes the reaction [RORA protein binds to PCDHB15 gene] (PMID 28238834)
- the compound promotes the reaction [RORA protein binds to PCDHB16 gene] (PMID 28238834)
- the compound promotes the reaction [RORA protein binds to PCDHB18 gene] (PMID 28238834)
- the compound promotes the reaction [RORA protein binds to PCDHB3 gene] (PMID 28238834)
- the compound promotes the reaction [RORA protein binds to PCDHB4 gene] (PMID 28238834)
- the compound promotes the reaction [RORA protein binds to PCDHB5 gene] (PMID 28238834)
- the compound promotes the reaction [RORA protein binds to PCDHB6 gene] (PMID 28238834)
- the compound promotes the reaction [RORA protein binds to PCDHB9 gene] (PMID 28238834)
- the compound promotes the reaction [RORA protein binds to PCDHGA10 gene] (PMID 28238834)
- the compound promotes the reaction [RORA protein binds to PCDHGA11 gene] (PMID 28238834)
- the compound promotes the reaction [RORA protein binds to PCDHGA2 gene] (PMID 28238834)
- the compound promotes the reaction [RORA protein binds to PCDHGA4 gene] (PMID 28238834)
- the compound promotes the reaction [RORA protein binds to PCDHGA5 gene] (PMID 28238834)
- the compound promotes the reaction [RORA protein binds to PCDHGA6 gene] (PMID 28238834)
- the compound promotes the reaction [RORA protein binds to PCDHGB1 gene] (PMID 28238834)
- the compound promotes the reaction [RORA protein binds to PCDHGB3 gene] (PMID 28238834)
- the compound promotes the reaction [RORA protein binds to PCDHGB6 gene] (PMID 28238834)
- the compound promotes the reaction [RORA protein binds to PCDHGB7 gene] (PMID 28238834)
- the compound promotes the reaction [RORA protein binds to PCGF2 gene] (PMID 28238834)
- the compound promotes the reaction [RORA protein binds to PCGF5 gene] (PMID 28238834)
- the compound promotes the reaction [RORA protein binds to PCID2 gene] (PMID 28238834)
- the compound promotes the reaction [RORA protein binds to PCK1 gene] (PMID 28238834)
- the compound promotes the reaction [RORA protein binds to PCLO gene] (PMID 28238834)
- the compound promotes the reaction [RORA protein binds to PCMTD1 gene] (PMID 28238834)
- the compound promotes the reaction [RORA protein binds to PCMTD2 gene] (PMID 28238834)
- the compound promotes the reaction [RORA protein binds to PCNT gene] (PMID 28238834)
- the compound promotes the reaction [RORA protein binds to PCNX1 gene] (PMID 28238834)
- the compound promotes the reaction [RORA protein binds to PCNX3 gene] (PMID 28238834)
- the compound promotes the reaction [RORA protein binds to PCNXL2 gene] (PMID 28238834)
- the compound promotes the reaction [RORA protein binds to PCOLCE2 gene] (PMID 28238834)
- the compound promotes the reaction [RORA protein binds to PCSK1 gene] (PMID 28238834)
- the compound promotes the reaction [RORA protein binds to PCSK1N gene] (PMID 28238834)
- the compound promotes the reaction [RORA protein binds to PCSK2 gene] (PMID 28238834)
- the compound promotes the reaction [RORA protein binds to PCSK9 gene] (PMID 28238834)
- the compound promotes the reaction [RORA protein binds to PCTP gene] (PMID 28238834)
- the compound promotes the reaction [RORA protein binds to PCYT1B gene] (PMID 28238834)
- the compound promotes the reaction [RORA protein binds to PDAP1 gene] (PMID 28238834)
- the compound promotes the reaction [RORA protein binds to PDCD11 gene] (PMID 28238834)
- the compound promotes the reaction [RORA protein binds to PDCD5 gene] (PMID 28238834)
- the compound promotes the reaction [RORA protein binds to PDCD6 gene] (PMID 28238834)
- the compound promotes the reaction [RORA protein binds to PDE10A gene] (PMID 28238834)
- the compound promotes the reaction [RORA protein binds to PDE11A gene] (PMID 28238834)
- the compound promotes the reaction [RORA protein binds to PDE1A gene] (PMID 28238834)
- the compound promotes the reaction [RORA protein binds to PDE1B gene] (PMID 28238834)
- the compound promotes the reaction [RORA protein binds to PDE1C gene] (PMID 28238834)
- the compound promotes the reaction [RORA protein binds to PDE2A gene] (PMID 28238834)
- the compound promotes the reaction [RORA protein binds to PDE3A gene] (PMID 28238834)
- the compound promotes the reaction [RORA protein binds to PDE4A gene] (PMID 28238834)
- the compound promotes the reaction [RORA protein binds to PDE4B gene] (PMID 28238834)
- the compound promotes the reaction [RORA protein binds to PDE4C gene] (PMID 28238834)
- the compound promotes the reaction [RORA protein binds to PDE4D gene] (PMID 28238834)
- the compound promotes the reaction [RORA protein binds to PDE4DIP gene] (PMID 28238834)
- the compound promotes the reaction [RORA protein binds to PDE6B gene] (PMID 28238834)
- the compound promotes the reaction [RORA protein binds to PDE6C gene] (PMID 28238834)
- the compound promotes the reaction [RORA protein binds to PDE6D gene] (PMID 28238834)
- the compound promotes the reaction [RORA protein binds to PDE7A gene] (PMID 28238834)
- the compound promotes the reaction [RORA protein binds to PDE8A gene] (PMID 28238834)
- the compound promotes the reaction [RORA protein binds to PDE9A gene] (PMID 28238834)
- the compound promotes the reaction [RORA protein binds to PDGFC gene] (PMID 28238834)
- the compound promotes the reaction [RORA protein binds to PDGFD gene] (PMID 28238834)
- the compound promotes the reaction [RORA protein binds to PDHA2 gene] (PMID 28238834)
- the compound promotes the reaction [RORA protein binds to PDIA4 gene] (PMID 28238834)
- the compound promotes the reaction [RORA protein binds to PDIA6 gene] (PMID 28238834)
- the compound promotes the reaction [RORA protein binds to PDILT gene] (PMID 28238834)
- the compound promotes the reaction [RORA protein binds to PDK1 gene] (PMID 28238834)
- the compound promotes the reaction [RORA protein binds to PDK3 gene] (PMID 28238834)
- the compound promotes the reaction [RORA protein binds to PDK4 gene] (PMID 28238834)
- the compound promotes the reaction [RORA protein binds to PDLIM3 gene] (PMID 28238834)
- the compound promotes the reaction [RORA protein binds to PDLIM5 gene] (PMID 28238834)
- the compound promotes the reaction [RORA protein binds to PDP1 gene] (PMID 28238834)
- the compound promotes the reaction [RORA protein binds to PDP2 gene] (PMID 28238834)
- the compound promotes the reaction [RORA protein binds to PDPK1 gene] (PMID 28238834)
- the compound promotes the reaction [RORA protein binds to PDSS2 gene] (PMID 28238834)
- the compound promotes the reaction [RORA protein binds to PDXP gene] (PMID 28238834)
- the compound promotes the reaction [RORA protein binds to PDYN gene] (PMID 28238834)
- the compound promotes the reaction [RORA protein binds to PDZK1IP1 gene] (PMID 28238834)
- the compound promotes the reaction [RORA protein binds to PDZRN3 gene] (PMID 28238834)
- the compound promotes the reaction [RORA protein binds to PDZRN4 gene] (PMID 28238834)
- the compound promotes the reaction [RORA protein binds to PEBP1 gene] (PMID 28238834)
- the compound promotes the reaction [RORA protein binds to PEBP4 gene] (PMID 28238834)
- the compound promotes the reaction [RORA protein binds to PECAM1 gene] (PMID 28238834)
- the compound promotes the reaction [RORA protein binds to PECR gene] (PMID 28238834)
- the compound promotes the reaction [RORA protein binds to PEDS1 gene] (PMID 28238834)
- the compound promotes the reaction [RORA protein binds to PEDS1-UBE2V1 gene] (PMID 28238834)
- the compound promotes the reaction [RORA protein binds to PEF1 gene] (PMID 28238834)
- the compound promotes the reaction [RORA protein binds to PEG3 gene] (PMID 28238834)
- the compound promotes the reaction [RORA protein binds to PELI1 gene] (PMID 28238834)
- the compound promotes the reaction [RORA protein binds to PELP1 gene] (PMID 28238834)
- the compound promotes the reaction [RORA protein binds to PEPD gene] (PMID 28238834)
- the compound promotes the reaction [RORA protein binds to PER2 gene] (PMID 28238834)
- the compound promotes the reaction [RORA protein binds to PER3 gene] (PMID 28238834)
- the compound promotes the reaction [RORA protein binds to PERP gene] (PMID 28238834)
- the compound promotes the reaction [RORA protein binds to PES1 gene] (PMID 28238834)
- the compound promotes the reaction [RORA protein binds to PEX1 gene] (PMID 28238834)
- the compound promotes the reaction [RORA protein binds to PEX13 gene] (PMID 28238834)
- the compound promotes the reaction [RORA protein binds to PEX14 gene] (PMID 28238834)
- the compound promotes the reaction [RORA protein binds to PEX19 gene] (PMID 28238834)
- the compound promotes the reaction [RORA protein binds to PEX3 gene] (PMID 28238834)
- the compound promotes the reaction [RORA protein binds to PEX6 gene] (PMID 28238834)
- the compound promotes the reaction [RORA protein binds to PF4 gene] (PMID 28238834)
- the compound promotes the reaction [RORA protein binds to PF4V1 gene] (PMID 28238834)
- the compound promotes the reaction [RORA protein binds to PFAS gene] (PMID 28238834)
- the compound promotes the reaction [RORA protein binds to PFDN1 gene] (PMID 28238834)
- the compound promotes the reaction [RORA protein binds to PFDN6 gene] (PMID 28238834)
- the compound promotes the reaction [RORA protein binds to PFKFB1 gene] (PMID 28238834)
- the compound promotes the reaction [RORA protein binds to PFKM gene] (PMID 28238834)
- the compound promotes the reaction [RORA protein binds to PGAM1 gene] (PMID 28238834)
- the compound promotes the reaction [RORA protein binds to PGAM5 gene] (PMID 28238834)
- the compound promotes the reaction [RORA protein binds to PGAP1 gene] (PMID 28238834)
- the compound promotes the reaction [RORA protein binds to PGBD3 gene] (PMID 28238834)
- the compound promotes the reaction [RORA protein binds to PGBD4 gene] (PMID 28238834)
- the compound promotes the reaction [RORA protein binds to PGBD5 gene] (PMID 28238834)
- the compound promotes the reaction [RORA protein binds to PGF gene] (PMID 28238834)
- the compound promotes the reaction [RORA protein binds to PGGT1B gene] (PMID 28238834)
- the compound promotes the reaction [RORA protein binds to PGLYRP3 gene] (PMID 28238834)
- the compound promotes the reaction [RORA protein binds to PGLYRP4 gene] (PMID 28238834)
- the compound promotes the reaction [RORA protein binds to PGM1 gene] (PMID 28238834)
- the compound promotes the reaction [RORA protein binds to PGM2 gene] (PMID 28238834)
- the compound promotes the reaction [RORA protein binds to PGM2L1 gene] (PMID 28238834)
- the compound promotes the reaction [RORA protein binds to PGM3 gene] (PMID 28238834)
- the compound promotes the reaction [RORA protein binds to PGRMC1 gene] (PMID 28238834)
- the compound promotes the reaction [RORA protein binds to PGRMC2 gene] (PMID 28238834)
- the compound promotes the reaction [RORA protein binds to PGS1 gene] (PMID 28238834)
- the compound promotes the reaction [RORA protein binds to PHACTR1 gene] (PMID 28238834)
- the compound promotes the reaction [RORA protein binds to PHACTR2 gene] (PMID 28238834)
- the compound promotes the reaction [RORA protein binds to PHACTR3 gene] (PMID 28238834)
- the compound promotes the reaction [RORA protein binds to PHC1 gene] (PMID 28238834)
- the compound promotes the reaction [RORA protein binds to PHC2 gene] (PMID 28238834)
- the compound promotes the reaction [RORA protein binds to PHEX gene] (PMID 28238834)
- the compound promotes the reaction [RORA protein binds to PHF11 gene] (PMID 28238834)
- the compound promotes the reaction [RORA protein binds to PHF14 gene] (PMID 28238834)
- the compound promotes the reaction [RORA protein binds to PHF19 gene] (PMID 28238834)
- the compound promotes the reaction [RORA protein binds to PHF20 gene] (PMID 28238834)
- the compound promotes the reaction [RORA protein binds to PHF20L1 gene] (PMID 28238834)
- the compound promotes the reaction [RORA protein binds to PHF7 gene] (PMID 28238834)
- the compound promotes the reaction [RORA protein binds to PHF8 gene] (PMID 28238834)
- the compound promotes the reaction [RORA protein binds to PHGDH gene] (PMID 28238834)
- the compound promotes the reaction [RORA protein binds to PHIP gene] (PMID 28238834)
- the compound promotes the reaction [RORA protein binds to PHKB gene] (PMID 28238834)
- the compound promotes the reaction [RORA protein binds to PHKG2 gene] (PMID 28238834)
- the compound promotes the reaction [RORA protein binds to PHLDB1 gene] (PMID 28238834)
- the compound promotes the reaction [RORA protein binds to PHLDB2 gene] (PMID 28238834)
- the compound promotes the reaction [RORA protein binds to PHLPP gene] (PMID 28238834)
- the compound promotes the reaction [RORA protein binds to PHLPP2 gene] (PMID 28238834)
- the compound promotes the reaction [RORA protein binds to PHOX2B gene] (PMID 28238834)
- the compound promotes the reaction [RORA protein binds to PHTF2 gene] (PMID 28238834)
- the compound promotes the reaction [RORA protein binds to PI15 gene] (PMID 28238834)
- the compound promotes the reaction [RORA protein binds to PI16 gene] (PMID 28238834)
- the compound promotes the reaction [RORA protein binds to PI3 gene] (PMID 28238834)
- the compound promotes the reaction [RORA protein binds to PI4K2A gene] (PMID 28238834)
- the compound promotes the reaction [RORA protein binds to PI4K2B gene] (PMID 28238834)
- the compound promotes the reaction [RORA protein binds to PI4KA gene] (PMID 28238834)
- the compound promotes the reaction [RORA protein binds to PIAS2 gene] (PMID 28238834)
- the compound promotes the reaction [RORA protein binds to PICALM gene] (PMID 28238834)
- the compound promotes the reaction [RORA protein binds to PICK1 gene] (PMID 28238834)
- the compound promotes the reaction [RORA protein binds to PIEZO2 gene] (PMID 28238834)
- the compound promotes the reaction [RORA protein binds to PIGA gene] (PMID 28238834)
- the compound promotes the reaction [RORA protein binds to PIGC gene] (PMID 28238834)
- the compound promotes the reaction [RORA protein binds to PIGG gene] (PMID 28238834)
- the compound promotes the reaction [RORA protein binds to PIGK gene] (PMID 28238834)
- the compound promotes the reaction [RORA protein binds to PIGM gene] (PMID 28238834)
- the compound promotes the reaction [RORA protein binds to PIGO gene] (PMID 28238834)
- the compound promotes the reaction [RORA protein binds to PIGS gene] (PMID 28238834)
- the compound promotes the reaction [RORA protein binds to PIGX gene] (PMID 28238834)
- the compound promotes the reaction [RORA protein binds to PIGY gene] (PMID 28238834)
- the compound promotes the reaction [RORA protein binds to PIH1D1 gene] (PMID 28238834)
- the compound promotes the reaction [RORA protein binds to PIK3AP1 gene] (PMID 28238834)
- the compound promotes the reaction [RORA protein binds to PIK3C2B gene] (PMID 28238834)
- the compound promotes the reaction [RORA protein binds to PIK3C2G gene] (PMID 28238834)
- the compound promotes the reaction [RORA protein binds to PIK3CA gene] (PMID 28238834)
- the compound promotes the reaction [RORA protein binds to PIK3CG gene] (PMID 28238834)
- the compound promotes the reaction [RORA protein binds to PIK3R1 gene] (PMID 28238834)
- the compound promotes the reaction [RORA protein binds to PIK3R3 gene] (PMID 28238834)
- the compound promotes the reaction [RORA protein binds to PIK3R5 gene] (PMID 28238834)
- the compound promotes the reaction [RORA protein binds to PIM1 gene] (PMID 28238834)
- the compound promotes the reaction [RORA protein binds to PIM2 gene] (PMID 28238834)
- the compound promotes the reaction [RORA protein binds to PIN1 gene] (PMID 28238834)
- the compound promotes the reaction [RORA protein binds to PINX1 gene] (PMID 28238834)
- the compound promotes the reaction [RORA protein binds to PIP4K2C gene] (PMID 28238834)
- the compound promotes the reaction [RORA protein binds to PIP5K1B gene] (PMID 28238834)
- the compound promotes the reaction [RORA protein binds to PIPSL gene] (PMID 28238834)
- the compound promotes the reaction [RORA protein binds to PIR gene] (PMID 28238834)
- the compound promotes the reaction [RORA protein binds to PITPNA gene] (PMID 28238834)
- the compound promotes the reaction [RORA protein binds to PITPNM1 gene] (PMID 28238834)
- the compound promotes the reaction [RORA protein binds to PITPNM2 gene] (PMID 28238834)
- the compound promotes the reaction [RORA protein binds to PIWIL3 gene] (PMID 28238834)
- the compound promotes the reaction [RORA protein binds to PJA1 gene] (PMID 28238834)
- the compound promotes the reaction [RORA protein binds to PKD1L1 gene] (PMID 28238834)
- the compound promotes the reaction [RORA protein binds to PKD1L2 gene] (PMID 28238834)
- the compound promotes the reaction [RORA protein binds to PKD2 gene] (PMID 28238834)
- the compound promotes the reaction [RORA protein binds to PKD2L1 gene] (PMID 28238834)
- the compound promotes the reaction [RORA protein binds to PKHD1 gene] (PMID 28238834)
- the compound promotes the reaction [RORA protein binds to PKHD1L1 gene] (PMID 28238834)
- the compound promotes the reaction [RORA protein binds to PKIA gene] (PMID 28238834)
- the compound promotes the reaction [RORA protein binds to PKIB gene] (PMID 28238834)
- the compound promotes the reaction [RORA protein binds to PKM gene] (PMID 28238834)
- the compound promotes the reaction [RORA protein binds to PKNOX2 gene] (PMID 28238834)
- the compound promotes the reaction [RORA protein binds to PKP1 gene] (PMID 28238834)
- the compound promotes the reaction [RORA protein binds to PKP4 gene] (PMID 28238834)
- the compound promotes the reaction [RORA protein binds to PLA1A gene] (PMID 28238834)
- the compound promotes the reaction [RORA protein binds to PLA2G12B gene] (PMID 28238834)
- the compound promotes the reaction [RORA protein binds to PLA2G2A gene] (PMID 28238834)
- the compound promotes the reaction [RORA protein binds to PLA2G2E gene] (PMID 28238834)
- the compound promotes the reaction [RORA protein binds to PLA2G2F gene] (PMID 28238834)
- the compound promotes the reaction [RORA protein binds to PLA2G5 gene] (PMID 28238834)
- the compound promotes the reaction [RORA protein binds to PLA2G7 gene] (PMID 28238834)
- the compound promotes the reaction [RORA protein binds to PLA2R1 gene] (PMID 28238834)
- the compound promotes the reaction [RORA protein binds to PLAA gene] (PMID 28238834)
- the compound promotes the reaction [RORA protein binds to PLAAT5 gene] (PMID 28238834)
- the compound promotes the reaction [RORA protein binds to PLAC8L1 gene] (PMID 28238834)
- the compound promotes the reaction [RORA protein binds to PLAGL1 gene] (PMID 28238834)
- the compound promotes the reaction [RORA protein binds to PLAGL2 gene] (PMID 28238834)
- the compound promotes the reaction [RORA protein binds to PLAT gene] (PMID 28238834)
- the compound promotes the reaction [RORA protein binds to PLCB2 gene] (PMID 28238834)
- the compound promotes the reaction [RORA protein binds to PLCE1 gene] (PMID 28238834)
- the compound promotes the reaction [RORA protein binds to PLCL1 gene] (PMID 28238834)
- the compound promotes the reaction [RORA protein binds to PLCL2 gene] (PMID 28238834)
- the compound promotes the reaction [RORA protein binds to PLCZ1 gene] (PMID 28238834)
- the compound promotes the reaction [RORA protein binds to PLD1 gene] (PMID 28238834)
- the compound promotes the reaction [RORA protein binds to PLD3 gene] (PMID 28238834)
- the compound promotes the reaction [RORA protein binds to PLD5 gene] (PMID 28238834)
- the compound promotes the reaction [RORA protein binds to PLDN gene] (PMID 28238834)
- the compound promotes the reaction [RORA protein binds to PLEK gene] (PMID 28238834)
- the compound promotes the reaction [RORA protein binds to PLEKHA6 gene] (PMID 28238834)
- the compound promotes the reaction [RORA protein binds to PLEKHA7 gene] (PMID 28238834)
- the compound promotes the reaction [RORA protein binds to PLEKHA8 gene] (PMID 28238834)
- the compound promotes the reaction [RORA protein binds to PLEKHA8P1 gene] (PMID 28238834)
- the compound promotes the reaction [RORA protein binds to PLEKHB2 gene] (PMID 28238834)
- the compound promotes the reaction [RORA protein binds to PLEKHG1 gene] (PMID 28238834)
- the compound promotes the reaction [RORA protein binds to PLEKHG2 gene] (PMID 28238834)
- the compound promotes the reaction [RORA protein binds to PLEKHG3 gene] (PMID 28238834)
- the compound promotes the reaction [RORA protein binds to PLEKHG5 gene] (PMID 28238834)
- the compound promotes the reaction [RORA protein binds to PLEKHH1 gene] (PMID 28238834)
- the compound promotes the reaction [RORA protein binds to PLEKHM2 gene] (PMID 28238834)
- the compound promotes the reaction [RORA protein binds to PLEKHO1 gene] (PMID 28238834)

Compound: CGP 52608 (MeSH C092451)
